Reaction: NADH (MNXM10) + Eicosanal (MNXM51868) = isopimara-7,15-dienol (MNXM738434) + NAD(+) (MNXM8)
Not balanced or not checked.
Compounds:
- NADH (MNXM10; chebi:57945), C21H27N7O14P2, charge -2, SMILES NC(=O)C1=CN([C@@H]2O[C@H](COP(=O)([O-])OP(=O)([O-])OC[C@H]3O[C@@H](N4C=NC5=C4N=CN=C5N)[C@H](O)[C@@H]3O)[C@@H](O)[C@H]2O)C=CC1
- Eicosanal (MNXM51868; chebi:196292), C20H40O, charge 0, SMILES CCCCCCCCCCCCCCCCCCCC=O
- isopimara-7,15-dienol (MNXM738434; chebi:52484), C20H32O, charge 0, SMILES C=C[C@@]1(C)CC[C@H]2C(=CC[C@H]3[C@](C)(CO)CCC[C@]23C)C1
- NAD(+) (MNXM8; chebi:57540), C21H26N7O14P2, charge -1, SMILES NC(=O)C1=CC=C[N+]([C@@H]2O[C@H](COP(=O)([O-])OP(=O)([O-])OC[C@H]3O[C@@H](N4C=NC5=C4N=CN=C5N)[C@H](O)[C@@H]3O)[C@@H](O)[C@H]2O)=C1

The same reaction in each source database:
- ModelSEED: NAD + 9 H+ + Isopimaradienol = NADH + eicosanal

Names: alcohol dehydrogenase [NAD(P)+]; ALCOHOL-DEHYDROGENASE-NADP+-RXN.c.metaexp.CPD-7882_CPD-8726_NAD_NADH; alcohol dehydrogenase [NAD(P)]; alcohol:NAD(P)+ oxidoreductase; aldehyde reductase (NADPH/NADH); retinal reductase; alcohol dehydrogenase [NAD(P)(+)]
EC numbers: 1.1.1.71 (alcohol dehydrogenase [NAD(P)(+)])
Source identifiers: ModelSEED rxn36160
MetaNetX MNXR181487
